Interferon-gamma signaling pathway

Organism: multiple species (generic pathway)
Source: PANTHER Pathway P00035

The interferon-gamma signaling pathway modulates the antiproliferative and antiviral properties of interferon-gamma. Signal transduction from the membrane to the nucleus is rapid and direct. The main signaling pathway involves the activation of STAT1 by the Jak family of tyrosine kinases at the cell membrane, followed by release, dimerization, and translocation of STAT1 to the nucleus, where they transcriptional induce expression of many gene products.
Medline=11929133
Medline=14525967
PMID: 11929133
PMID: 14525967

Outcomes:
- Gene transcription: positive regulators: STAT1 {active}

Steps (the source gives no order; links and order are inferred where one step's product is used by another), forming a cycle whose starting point here is arbitrary:

Step 1. State transition
Reaction: Jak2 {active} => Pi + Jak2
Location: cytosol
Catalyst: PTP
Where:
  Jak2: family of Homo sapiens JAK2; Bos taurus JAK2; Danio rerio jak2a; Macaca mulatta JAK2; Monodelphis domestica JAK2; Mus musculus Jak2; Pan troglodytes JAK2; Rattus norvegicus Jak2
  PTP: family of Homo sapiens PTPN6; Bos taurus PTPN6, PTPN11; Caenorhabditis elegans ptp-2; Canis lupus familiaris PTPN11; Danio rerio ptpn11a; Drosophila melanogaster csw; Gallus gallus PTPN11; Macaca mulatta PTPN6, PTPN11; Monodelphis domestica PTPN11, PTPN6; Mus musculus Ptpn11, Ptpn6; Pan troglodytes PTPN6, PTPN11; Rattus norvegicus Ptpn11, Ptpn6
Followed by: step 2, step 4

Step 2. State transition
Reaction: ATP + Jak1 => ADP + Jak1 {active}
Location: cytosol
Catalyst: Jak2
Inhibitors (-): SOCS
Where:
  Jak1: family of Homo sapiens JAK1; Bos taurus JAK1; Canis lupus familiaris JAK1; Danio rerio jak1; Gallus gallus JAK1; Macaca mulatta JAK1; Mus musculus Jak1; Pan troglodytes JAK1; Rattus norvegicus Jak1
  SOCS: family of Homo sapiens SOCS5, SOCS2, SOCS7, SOCS4, SOCS3, SOCS6, CISH; Bos taurus CISH, SOCS2, SOCS5, SOCS3, SOCS4, SOCS7; Canis lupus familiaris CISH; Drosophila melanogaster Socs36E; Gallus gallus SOCS6, CISH, SOCS3, SOCS5; Macaca mulatta SOCS2, SOCS3, SOCS6, CISH, SOCS5; Monodelphis domestica SOCS5; Mus musculus Cish, Socs4, Socs3, Socs6, Socs5, Socs7, Socs2; Pan troglodytes SOCS4, SOCS2, SOCS3, SOCS6, SOCS5, CISH; Rattus norvegicus Socs6, Socs5, Socs3, Cish, Socs2, Socs7, Socs4
Followed by: step 7, step 6, step 3

Step 3. State transition
Reaction: Jak1 {active} => Pi + Jak1
Location: cytosol
Catalyst: PTP
Followed by: step 2, step 4

Step 4. State transition
Reaction: ATP + Jak2 => ADP + Jak2 {active}
Location: cytosol
Catalyst: Jak1
Inhibitors (-): SOCS
Followed by: step 7, step 1, step 6

Step 5. Heterodimer association
Reaction: IFNGR1 [cytosol] + Interferongamma + IFNGR2 [cytosol] => Complex (IFNGR1/IFNGR2/ Interferongamma) [cytosol]
Where:
  IFNGR1: family of Homo sapiens IFNGR1, IFNGR2; Macaca mulatta IFNGR2; Mus musculus Ifngr2, Ifngr1; Pan troglodytes IFNGR1, IFNGR2; Rattus norvegicus Ifngr1
  Interferongamma: family of Homo sapiens IFNG; Bos taurus IFNG; Canis lupus familiaris IFNG; Gallus gallus IFNG; Macaca mulatta IFNG; Mus musculus Ifng; Rattus norvegicus Ifng
  IFNGR2: family of Homo sapiens IFNGR2; Macaca mulatta IFNGR2; Mus musculus Ifngr2; Pan troglodytes IFNGR2
  Complex (IFNGR1/IFNGR2/ Interferongamma) = complex of Interferongamma, IFNGR1, IFNGR2
Followed by: step 6

Step 6. Heterodimer association
Reaction: ATP + Complex (IFNGR1/IFNGR2/ Interferongamma) + Jak2 {active} + Jak1 {active} => Complex (IFNGR1/IFNGR2/ Interferongamma/Jak1/ Jak2) + ADP
Location: cytosol
Catalyst: Jak2 {active} | Jak1 {active}
Where:
  Complex (IFNGR1/IFNGR2/ Interferongamma/Jak1/ Jak2) = complex of Jak2 {active}, IFNGR1, Jak1 {active}, Interferongamma, IFNGR2
Followed by: step 7

Step 7. Heterodimer association
Reaction: Complex (IFNGR1/IFNGR2/ Interferongamma/Jak1/ Jak2) + 2 ATP + STAT1 => Complex (IFNGR1/IFNGR2/ Interferongamma/STAT1/ Jak1/Jak2) + 2 ADP
Location: cytosol
Catalyst: Jak1 {active} | Serine kinase | Jak2 {active}
Where:
  STAT1: family of Homo sapiens STAT1; Danio rerio stat1a; Macaca mulatta STAT1; Mus musculus Stat1; Pan troglodytes STAT1
  Complex (IFNGR1/IFNGR2/ Interferongamma/STAT1/ Jak1/Jak2) = complex of Jak1 {active}, IFNGR2, IFNGR1, Jak2 {active}, STAT1 {active}, Interferongamma
  Serine kinase: family of Homo sapiens MAPK15, MAPK9, MAPK14, MAPK12, MAPK13, MAPK1, MAPK10, MAPK11, MAPK3, MAPK8; Arabidopsis thaliana MPK2, MPK18, MPK20, MPK11, MPK9, MPK6, MPK3, MPK19, MPK13, MPK8, MPK16, MPK15, MPK10, MPK1, MPK4, MPK14, MPK7; Aspergillus nidulans FGSC A4 mpkB; Bos taurus MAPK14, MAPK13, MAPK3, MAPK10; Caenorhabditis briggsae A0AAE9EUM1; Caenorhabditis elegans pmk-1, mpk-1, pmk-2, mapk-15, jnk-1; Candida albicans SC5314 CEK1; Canis lupus familiaris MAPK9, MAPK13, MAPK1, MAPK14, MAPK10, MAPK12, A0A8I3NHW4; Chlamydomonas reinhardtii CHLRE_01g010000v5; Danio rerio mapk14b, mapk10, mapk3, mapk1, mapk14a, mapk8b, mapk12a; Dictyostelium discoideum erkB; Drosophila melanogaster bsk, p38a, p38b; Gallus gallus MAPK10, MAPK8, MAPK9; Leishmania major LMPK; Macaca mulatta MAPK12, MAPK3, MAPK15, MAPK11, MAPK10, MAPK1, MAPK8, MAPK14; Monodelphis domestica MAPK14, MAPK13, MAPK3, MAPK1, F7E823, MAPK9; Mus musculus Mapk11, Mapk9, Mapk13, Mapk1, Mapk8, Mapk15, Mapk14, Mapk10, Mapk12, Mapk3; Mycosarcoma maydis UMAG_03305; Neurospora crassa OR74A mak-2; Ornithorhynchus anatinus MAPK9; Oryza sativa Japonica Group MPK8, MPK4, MPK3, MPK5, MPK1; Pan troglodytes MAPK9, MAPK13, MAPK14, MAPK3, MAPK1, MAPK8; Parastagonospora nodorum SN15 A0A7U2HYS4; Plasmodium falciparum 3D7 Q7KQK7; Rattus norvegicus Mapk15, Mapk12, Mapk3, Mapk13, Mapk14, Mapk11, Mapk10, Mapk1, Mapk9; Saccharomyces cerevisiae S288C FUS3, KSS1; Schizosaccharomyces pombe 972h- spk1; Sclerotinia sclerotiorum 1980 UF-70 SS1G_05445, SS1G_11866; Trypanosoma brucei brucei TREU927 Tb10.6k15.2790
Followed by: step 8

Step 8. Dissociation
Reaction: Complex (IFNGR1/IFNGR2/ Interferongamma/STAT1/ Jak1/Jak2) => Complex (IFNGR1/IFNGR2/ Interferongamma/Jak1/ Jak2) + 2 STAT1 {active}
Location: cytosol
Where:
  STAT1 {active} (as a complex) = complex of STAT1 {active}
Followed by: step 9, step 7

Step 9. Transport
Reaction: 2 STAT1 {active} [cytosol] => 2 STAT1 {active} [nucleus]
Followed by: step 10, Gene transcription

Step 10. Dissociation
Reaction: 2 STAT1 {active} => STAT1 + Pi
Location: nucleus
Catalyst: PTP | PIAS
Where:
  PIAS: family of Homo sapiens PIAS4, PIAS2, PIAS3, PIAS1; Bos taurus PIAS4, PIAS1, PIAS2, PIAS3; Caenorhabditis elegans gei-17; Canis lupus familiaris RNF115, PIAS1, PIAS2; Drosophila melanogaster Su(var)2-10; Gallus gallus PIAS1; Macaca mulatta PIAS2, PIAS1; Monodelphis domestica F7DDM9; Mus musculus Pias3, Pias1, Pias4, Pias2; Ornithorhynchus anatinus PIAS2, PIAS1; Pan troglodytes PIAS3, PIAS2, PIAS1; Rattus norvegicus Pias2, Pias1, Pias3, Pias4

Participating genes (28): CISH, IFNG, IFNGR1, IFNGR2, JAK1, JAK2, MAPK1, MAPK10, MAPK11, MAPK12, MAPK13, MAPK14, MAPK15, MAPK3, MAPK8, MAPK9, PIAS1, PIAS2, PIAS3, PIAS4, PTPN6, SOCS2, SOCS3, SOCS4, SOCS5, SOCS6, SOCS7, STAT1